Biosynthesis of paraherquonin and austinol
Discovery
of Noncanonical Iron and 2-Oxoglutarate
Dependent Enzymes Involved in C–C and C–N Bond Formation
in Biosynthetic Pathways. Yaoyao Shen, et al. ACS Bio Med Chem Au. 2025 Apr 16;5(2). PMC12006828, F14

Biosynthesis of paraherquonin and austinol. (A) Biosynthetic gene clusters and (B) proposed biosynthetic pathway of paraherquonin and austinol. (C) The proposed mechanisms of AusE and PhrA catalyzed reactions

Automatic matches of the figure's words to Homo sapiens gene names (unchecked): GBA1LP, HHEX, PRLH, PRH1, PRH1-PRR4, ADRA1D, GPR162
